An enzyme

## Reaction
S-adenosyl-L-methionine + DNA cytosine = S-adenosyl-L-homocysteine + DNA N4-methylcytosine

## Reactions in KEGG
S-Adenosyl-L-methionine + DNA cytosine <=> S-Adenosyl-L-homocysteine + DNA N4-methylcytosine (R03003)

## Substrates
S-adenosyl-L-methionine; DNA cytosine

## Products
S-adenosyl-L-homocysteine; DNA N4-methylcytosine

This enzyme is site-specific DNA-methyltransferase (cytosine-N4-specific).
EC 2.1.1.113
Class: Transferases > Transferring one-carbon groups > Methyltransferases
Systematic name: S-adenosyl-L-methionine:DNA-cytosine N4-methyltransferase
Also called: modification methylase; restriction-modification system; DNA[cytosine-N4]methyltransferase; m4C-forming MTase; S-adenosyl-L-methionine:DNA-cytosine 4-N-methyltransferase

## Comment
This is a large group of enzymes, most of which, with enzymes of similar site specificity listed as EC 3.1.21.3 (type 1 site-specific deoxyribonuclease), EC 3.1.21.4 (type II site-specific deoxyribonuclease) or EC 3.1.21.5 (type III site-specific deoxyribonuclease), form so-called 'restriction-modification systems'. A complete listing of all of these enzymes has been produced by R.J. Roberts and is available on-line at http://rebase.neb.com/rebase/rebase.html.

## Orthologs
site-specific DNA-methyltransferase (cytosine-N4-specific) (K00590)

## History
EC 2.1.1.113 created 1992

## References
Kessler C and Manta V. Specificity of restriction endonucleases and DNA modification methyltransferases a review (Edition 3). Gene 92:1-248 (1990) PMID:2172084
Klimasauskas S et al. Sequence motifs characteristic of DNA[cytosine-N4]methyltransferases: similarity to adenine and cytosine-C5 DNA-methylases. Nucleic Acids Res 17:9823-32 (1989) PMID:2690010
Roberts RJ. Restriction enzymes and their isoschizomers. Nucleic Acids Res 18 Suppl:2331-65 (1990) PMID:2159140
Yuan R. Structure and mechanism of multifunctional restriction endonucleases. Annu Rev Biochem 50:285-319 (1981) PMID:6267988
